Disease: Arts syndrome
KEGG disease H00946
Category: Congenital malformation

Arts syndrome is an X-linked disorder characterized by mental retardation, early-onset hypotonia, delayed motor development, ataxia, congenital sensorineural hearing impairment, and optic atrophy. Patients with Arts syndrome also have an impaired immune system due to impaired hematopoietic differentiation. The causative gene is PRPS1 on the X chromosome that is essential for de novo purine and pyrimidine synthesis.

Genes:
- PRPS1 (phosphoribosyl pyrophosphate synthetase 1)

Pathways:
- Pentose phosphate pathway (hsa00030)
- Purine metabolism (hsa00230)
- Biosynthesis of amino acids (hsa01230)

Classification:
- Human diseases in ICD-11 classification > 20 Developmental anomalies > Multiple developmental anomalies or syndromes > LD2H  Syndromic genetic deafness

Cross-references:
- ICD-11: LD2H.Y
- MeSH: C535388
- OMIM: 301835

References:
- de Brouwer APM et al. Arts Syndrome GeneReviews (1993)
- de Brouwer AP et al. Arts syndrome is caused by loss-of-function mutations in PRPS1. Am J Hum Genet 81:507-18 (2007) doi:10.1086/520706
- de Brouwer AP et al. PRPS1 mutations: four distinct syndromes and potential treatment. Am J Hum Genet 86:506-18 (2010) doi:10.1016/j.ajhg.2010.02.024
